Phosphatidylinositol 4-phosphate 3-kinase C2 domain-containing subunit gamma (Phosphatidylinositol-4-phosphate 3-kinase C2 domain-containing subunit gamma, PIK3C2G, UniProt O75747)

Organism: Homo sapiens
EC: 2.7.1.154

Regulation:
Gαi activates (+) Phosphatidylinositol 4-phosphate 3-kinase C2 domain-containing subunit gamma
Phosphatidylinositol 4-phosphate 3-kinase C2 domain-containing subunit gamma activates (+) FAK, PYK2, CRK, PAXILLIN
GNB1, GNGT1 activates (+) Phosphatidylinositol 4-phosphate 3-kinase C2 domain-containing subunit gamma

Function:
In vitro, phosphorylates PtdIns and PtdIns4P but not PtdIns(4,5)P2